Caption: Ips spp. pheromone biosynthetic pathway.
Paper: RNA-Seq used to identify Ipsdienone reductase (IDONER): A novel monoterpene carbon-carbon double bond reductase central to Ips confusus pheromone production. Katherine E. Fisher, et al. Insect Biochem Mol Biol. ;129:103513-103513. PMC7909325, F1
Pathway figure: RNA-Seq used to identify Ipsdienone reductase (IDONER): A novel monoterpene carbon-carbon double bond reductase central to Ips confusus pheromone production
